# Pentadecanal
KEGG compound C01948
Also called: 1-Pentadecanal

## Properties
* Formula: C15H30O
* Exact mass: 226.2297
* Mol weight: 226.40

## Reactions
* Hexadecanoic acid + 2 Hydrogen peroxide <=> Pentadecanal + CO2 + 3 H2O (R01703, EC 1.11.1.3)

## Classification
* Lipids > FA  Fatty acyls > FA06 Fatty aldehydes

## Cross-references
* CAS: 2765-11-9
* PubChem: 5051
* LIPIDMAPS: LMFA06000083
* KNApSAcK: C00030959
* NIKKAJI: J97.279G
